Cav1.2 voltage-gated calcium channel complex, CACNA2D4-CACNB3 variant
Organism: Homo sapiens
Complex Portal accession: CPX-8875
Also called: Calcium channel, L type, cardiac muscle complex; Cardiac muscle dihydropyridin receptor complex; Cardiac muscle VGCC complex
Assembly: Heterotetramer

Voltage‐gated calcium channel which reacts to membrane depolarization by opening to allow Ca2+ to move down an electrochemical gradient. The L-type, high voltage-activated Cav1.2 channel is responsible for excitation-contraction (E-C) coupling of cardiac and, to some extent, smooth muscle. It relays an excitatory depolarization in the T-tubular membrane to the calcium release channel in the sarcoplasmatic membrane. More specifically, rapid depolarization-induced conformational changes of the complex stimulates calcium efflux from the sarcoplasmatic reticulum through the Ryanodine 2 complex (CPX-3156) calcium release channel, which subsequently triggers the contractile apparatus until the calcium concentration is reduced again due to re-uptake into the sarcoplasmic reticulum by the Ca2+-ATPase, ATP2A1 (O14983).

Properties: Total molecular mass of 540 kDa. The complex is comprised of two distinct portions, a heart-shaped body and a 'finger' domain extending from a density at the tip ('nose') of the body domain. The transmembrane regions of the alpha1 subunits all share the canonical voltage-gated ion channel fold, consisting of four homologous repeats, each containing six transmembrane helices (S1-S6), are interwoven in a domain-swapped manner. The four sets of S5 and S6 segments enclose the central pore domain, which is responsible for the selective Ca2+ permeation. The S1-S4 segments in each repeat constitute the voltage sensing domains that undergo conformational shifts in response to membrane potential changes, transmitting the electric signals to pore gating. Beta subunits bind via their guanylate kinase domain to the alpha1 subunit, increasing folding of the channels and protecting the channels from endoplasmic reticulum‐associated proteasomal degradation. The alpha2delta subunit produces an additional increase in current density. Calmodulin binds to the Q motif of CACNA1C and acts as a Ca2+ sensor. Ca(2+)/CaM mediates a negative feedback regulation of the channel. CaBP1 (Q9NZU7) antagonizes the action of calmodulin by binding to the same sites in the C-terminal domain of CACNA1C.

Gene Ontology: voltage-gated calcium channel activity (GO:0005245); L-type voltage-gated calcium channel complex (GO:1990454); calcium ion transmembrane transport (GO:0070588); positive regulation of muscle contraction (GO:0045933); calcium ion binding (GO:0005509)

Components:
- CACNB3 (Voltage-dependent L-type calcium channel subunit beta-3, UniProt P54284), 1 copy
- CACNA1C (Voltage-dependent L-type calcium channel subunit alpha-1C, UniProt Q13936), 1 copy
- CACNA2D4 processed chain (Voltage-dependent calcium channel subunit alpha-2/delta-4, UniProt Q7Z3S7-PRO_0000304656), 1 copy
- CACNA2D4 processed chain (Voltage-dependent calcium channel subunit alpha-2/delta-4, UniProt Q7Z3S7-PRO_0000304657), 1 copy

Disease: Timothy syndrome is a multi-system disorder characterized by cardiac, hand, facial and neurodevelopmental features that include QT prolongation, webbed fingers and toes, flattened nasal bridge, low-set ears, small upper jaw, thin upper lip, and characteristic features of autism or autistic spectrum disorders. Less than 20 cases have been reported worldwide. Timothy syndrome is caused by mutations in the CACNA1C gene and is inherited as autosomal dominant trait [MONDO:0010979].
Rhea reactions: RHEA:29671
Evidence: biological system reconstruction evidence based on homology evidence used in manual assertion (ECO:0005610)
References: PMID 27481713, PMID 15111104, PMID 16382099, PMID 16299511, PMID 34072954